EC 1.5.3.18: L-saccharopine oxidase

Other names: FAP2
Class: Oxidoreductases (EC 1.-.-.-) > Acting on the CH-NH group of donors (EC 1.5.-.-) > With oxygen as acceptor (EC 1.5.3.-)
Reaction catalysed:
- L-saccharopine + O2 + H2O = (S)-2-amino-6-oxohexanoate + L-glutamate + H2O2
Rhea reactions: L-saccharopine + O2 + H2O = (S)-2-amino-6-oxohexanoate + L-glutamate + H2O2 (RHEA:28210)
Comments:
- The enzyme is involved in pipecolic acid biosynthesis.
Cofactors recorded on its proteins: FAD (1)

Swiss-Prot proteins (1 in 1 organisms):
- Schizosaccharomyces pombe (strain 972 / ATCC 24843) (Fission yeast): fap2 (Q9UTM9)
